2,2',4,4'-tetrabromodiphenyl ether
Paracyclopina nana, Comparative Toxicogenomics Database, MeSH C511295

2,2',4,4'-tetrabromodiphenyl ether results in increased expression of mRNA:
- ACACA, ACLY, ECR (PMID 27825063)
- CYP20A1 (PMID 28088650)

2,2',4,4'-tetrabromodiphenyl ether results in increased phosphorylation of protein:
- MAPK1, MAPK3 (PMID 27825063)

2,2',4,4'-tetrabromodiphenyl ether affects the phosphorylation of protein:
- MAPK8 (PMID 27825063)

Effects on cell and tissue processes:
- 2,2',4,4'-tetrabromodiphenyl ether affects developmental process (PMID 27825063)
- 2,2',4,4'-tetrabromodiphenyl ether affects fatty acid biosynthetic process, in Body Regions (PMID 27825063)
- [2,2',4,4'-tetrabromodiphenyl ether affects fatty acid biosynthetic process] which affects the abundance of Palmitic Acid, in Body Regions (PMID 27825063)
- [2,2',4,4'-tetrabromodiphenyl ether affects fatty acid biosynthetic process] which results in decreased abundance of arachidic acid, in Body Regions (PMID 27825063)
- 2,2',4,4'-tetrabromodiphenyl ether results in increased glutathione peroxidase activity (PMID 27825063)
- 2,2',4,4'-tetrabromodiphenyl ether results in increased glutathione transferase activity (PMID 27825063)
- 2,2',4,4'-tetrabromodiphenyl ether results in increased lipid droplet formation, in Body Regions (PMID 27825063)
- Salicylates inhibits the reaction [2,2',4,4'-tetrabromodiphenyl ether results in increased lipid droplet formation], in Body Regions (PMID 27825063)
- 2,2',4,4'-tetrabromodiphenyl ether affects reactive oxygen species metabolic process, in Intracellular Space (PMID 27825063)
- [2,2',4,4'-tetrabromodiphenyl ether affects reactive oxygen species metabolic process] which results in increased abundance of Reactive Oxygen Species, in Intracellular Space (PMID 27825063)
- 2,2',4,4'-tetrabromodiphenyl ether affects unsaturated fatty acid biosynthetic process, in Body Regions (PMID 27825063)
- [2,2',4,4'-tetrabromodiphenyl ether affects unsaturated fatty acid biosynthetic process] which affects the abundance of 8,11,14-Eicosatrienoic Acid, in Body Regions (PMID 27825063)
- [2,2',4,4'-tetrabromodiphenyl ether affects unsaturated fatty acid biosynthetic process] which affects the abundance of Arachidonic Acid, in Body Regions (PMID 27825063)
- [2,2',4,4'-tetrabromodiphenyl ether affects unsaturated fatty acid biosynthetic process] which affects the abundance of Docosahexaenoic Acids, in Body Regions (PMID 27825063)
- [2,2',4,4'-tetrabromodiphenyl ether affects unsaturated fatty acid biosynthetic process] which affects the abundance of gamma-Linolenic Acid, in Body Regions (PMID 27825063)
- [2,2',4,4'-tetrabromodiphenyl ether affects unsaturated fatty acid biosynthetic process] which affects the abundance of hexadecenoic acid, in Body Regions (PMID 27825063)
- [2,2',4,4'-tetrabromodiphenyl ether affects unsaturated fatty acid biosynthetic process] which affects the abundance of Oleic Acid, in Body Regions (PMID 27825063)
- [2,2',4,4'-tetrabromodiphenyl ether affects unsaturated fatty acid biosynthetic process] which results in increased abundance of Eicosapentaenoic Acid, in Body Regions (PMID 27825063)
- [2,2',4,4'-tetrabromodiphenyl ether affects unsaturated fatty acid biosynthetic process] which results in increased abundance of Linoleic Acid, in Body Regions (PMID 27825063)
